Organism: Pseudomonas fluorescens (strain ATCC BAA-477 / NRRL B-23932 / Pf-5)

Member: 3-demethoxyubiquinol 3-hydroxylase, gene coq7 (PFL_5617), UniProt Q4K507, EC 1.14.99.60
  a 5-methoxy-2-methyl-3-(all-trans-polyprenyl)benzene-1,4-diol + AH2 + O2 = a 3-demethylubiquinol + A + H2O [RHEA:50908]
  Cofactors: Fe cation
  Location: Cell membrane; Peripheral membrane protein
  Function: Catalyzes the hydroxylation of 2-nonaprenyl-3-methyl-6-methoxy-1,4-benzoquinol during ubiquinone biosynthesis.
  Evidence for the pathway: by sequence model
Member: 4-hydroxybenzoate octaprenyltransferase, gene ubiA (PFL_6106), UniProt Q4K3L9, EC 2.5.1.39
  all-trans-octaprenyl diphosphate + 4-hydroxybenzoate = 4-hydroxy-3-(all-trans-octaprenyl)benzoate + diphosphate [RHEA:27782]
  Cofactors: Mg(2+)
  Location: Cell inner membrane; Multi-pass membrane protein
  Evidence for the pathway: by sequence model
Member: Probable chorismate pyruvate-lyase, gene ubiC (PFL_6105), UniProt Q4K3M0, EC 4.1.3.40
  chorismate = 4-hydroxybenzoate + pyruvate [RHEA:16505]
  Location: Cytoplasm
  Function: Removes the pyruvyl group from chorismate, with concomitant aromatization of the ring, to provide 4-hydroxybenzoate (4HB) for the ubiquinone pathway.
  Evidence for the pathway: by sequence model
Member: 3-octaprenyl-4-hydroxybenzoate carboxy-lyase, gene ubiD (PFL_5980), UniProt Q4K3Z5, EC 4.1.1.98
  a 4-hydroxy-3-(all-trans-polyprenyl)benzoate + H(+) = a 2-(all-trans-polyprenyl)phenol + CO2 [RHEA:41680]
  Cofactors: prenylated FMN, Mn(2+)
  Location: Cell membrane; Peripheral membrane protein
  Evidence for the pathway: by sequence model
Member: Ubiquinone biosynthesis O-methyltransferase, gene ubiG (PFL_4317), UniProt Q4K8M4, EC 2.1.1.222, 2.1.1.64
  a 3-demethylubiquinol + S-adenosyl-L-methionine = a ubiquinol + S-adenosyl-L-homocysteine + H(+) [RHEA:44380]
  a 3-(all-trans-polyprenyl)benzene-1,2-diol + S-adenosyl-L-methionine = a 2-methoxy-6-(all-trans-polyprenyl)phenol + S-adenosyl-L-homocysteine + H(+) [RHEA:31411]
  Evidence for the pathway: by sequence model
Regulator: Probable protein kinase UbiB, gene ubiB (PFL_0425), UniProt Q4KJL4, EC 2.7.-.-
  Location: Cell inner membrane; Multi-pass membrane protein
  Function: Is probably a protein kinase regulator of UbiI activity which is involved in aerobic coenzyme Q (ubiquinone) biosynthesis.

Pathway: ubiquinone biosynthesis (cofactor biosynthesis) in Pseudomonas fluorescens (strain ATCC BAA-477 / NRRL B-23932 / Pf-5).
